Slc7a2 (MGI:MGI:99828)
GO-CAM causal activity model. Organism: Mus musculus.

Annotated activities:
- Slc7a2 has L-arginine transmembrane transporter activity; occurs in astrocyte [PMID 12675924]
- Slc7a2 has L-arginine transmembrane transporter activity; occurs in macrophage [PMID 11278602]
- Slc7a2 has L-lysine transmembrane transporter activity [PMID 8385111]
- Slc7a2 has L-ornithine transmembrane transporter activity [PMID 8385111]
- Slc7a2 has high-affinity L-arginine transmembrane transporter activity [PMID 8195186]
- Slc7a2 has high-affinity L-ornithine transmembrane transporter activity [PMID 8195186]
- Slc7a2 has high-affinity lysine transmembrane transporter activity [PMID 8195186]
- Slc7a2 has low-affinity L-arginine transmembrane transporter activity [PMID 8385111]
- Slc7a2 acts causally upstream of or within L-ornithine transmembrane transport [PMID 8385111]
- Slc7a2 acts causally upstream of or within L-arginine import across plasma membrane [PMID 8195186, PMID 8385111]
- Slc7a2 acts causally upstream of or within L-lysine import across plasma membrane [PMID 8195186, PMID 8385111]
- Slc7a2 acts causally upstream of or within macrophage activation (occurs in bone marrow) [PMID 16703566]
- Slc7a2 acts causally upstream of or within L-arginine transmembrane transport (occurs in astrocyte) [PMID 12675924]
- Slc7a2 acts causally upstream of or within L-arginine transmembrane transport (occurs in macrophage) [PMID 11278602]
- Slc7a2 acts causally upstream of or within regulation of inflammatory response [PMID 17003120]
- Slc7a2 acts causally upstream of or within nitric oxide biosynthetic process (occurs in astrocyte) [PMID 12675924]
- Slc7a2 acts causally upstream of or within nitric oxide production involved in inflammatory response [PMID 11278602]
- Slc7a2 acts causally upstream of or within L-ornithine import across plasma membrane [PMID 8195186]
Other statements:
- Slc7a2 (located in membrane) [PMID 8187816]